Vrk2 (MGI:MGI:1917172)
Organism: Mus musculus
Type: Gene Ontology causal activity model

Annotated activities:
- Vrk2 acts causally upstream of or within protein phosphorylation [direct assay: PMID 14645249]
- Vrk2 acts causally upstream of or within protein autophosphorylation [direct assay: PMID 14645249]
- Vrk2 has protein domain specific binding [sequence orthology: PMID 22572157]
- Vrk2 has protein kinase binding [sequence orthology: PMID 22572157]
- Vrk2 has protein serine/threonine kinase activity [direct assay: PMID 14645249]
Other statements:
- Vrk2 (located in endoplasmic reticulum) [sequence orthology: PMID 22572157]
- Vrk2 (located in membrane) [direct assay: PMID 14645249]
- Vrk2 (part of protein-containing complex) [sequence orthology: PMID 22572157]